MNXR159515: reaction in the MetaNetX namespace

Reaction: 5-(methylthio)-2,3-dioxopentyl phosphate + H2O = 5-(methylsulfanyl)-D-ribulose 1-phosphate
Not balanced or not checked.

The same reaction in each source database:
- BiGG M51PH: H2O H2O + 5-(methylthio)-2,3-dioxopentyl phosphate = 2 H+ + 5-Methylthio-5-deoxy-D-ribulose 1-phosphate
